CCDC62 (Homo sapiens): relations recorded in Comparative Toxicogenomics Database

CCDC62 is affected by (-)-epigallocatechin 3-gallate [PMID 22079256]; acrylamide [PMID 32763439]; aristolochic acid A [PMID 33212167]; benzo[a]pyrene [PMID 27901495]; cisplatin [PMID 27392435]; fenfluramine [PMID 22140631]; methylisothiazolinone [PMID 31629900]; potassium chromate [PMID 22079256]; quercetin [PMID 21632981]; silicon dioxide [PMID 25895662].